RNF31: innate immunity interactions
Curated in InnateDB. Organism: Homo sapiens.

AES interacts with RNF31 (physical association). two hybrid, PMID 25416956
Complex of 12 interactors (physical association). anti tag coimmunoprecipitation, epithelial cell, embryonic kidney cell line, PMID 21903422
Complex of 6 interactors (physical association). anti tag coimmunoprecipitation, epithelial cell, embryonic kidney cell line, PMID 21903422
RNF31 interacts with CYLD (physical association). coimmunoprecipitation, epithelial cell, embryonic kidney cell line, PMID 24461064
RNF31 interacts with FAM105B (physical association). coimmunoprecipitation, epithelial cell, embryonic kidney cell line, PMID 24461064; affinity chromatography technology, PMID 23708998; affinity chromatography technology, PMID 24726327; affinity chromatography technology, PMID 24726323
RNF31 interacts with RBCK1 (physical association). anti tag coimmunoprecipitation, epithelial cell, embryonic kidney cell line, PMID 19136968
RNF31 interacts with SMAD3 (physical association). coimmunoprecipitation, epithelial cell, embryonic kidney cell line, PMID 21988832; affinity chromatography technology, PMID 21988832
RNF31 interacts with VCP (physical association). coimmunoprecipitation, epithelial cell, embryonic kidney cell line, PMID 24461064; affinity chromatography technology, PMID 24726327
Ubiquitination reaction involving RNF31 and RBCK1 (ubiquitination reaction; RNF31 as enzyme, RBCK1 as enzyme). enzymatic study, PMID 19136968